Lyso-ornithine lipid
KEGG compound C21680

[Properties]
Formula: C8H15N2O4R

[Reactions]
L-Ornithine + (3R)-3-Hydroxyacyl-[acyl-carrier protein] <=> Lyso-ornithine lipid + Acyl-carrier protein (R11801, EC 2.3.2.30)
Lyso-ornithine lipid + Acyl-[acyl-carrier protein] <=> Ornithine lipid + Acyl-carrier protein (R12086, EC 2.3.1.270)

[Comment]
Generic compound in reaction hierarchy

[Cross-references]
PubChem: 350078257
